OptFlux repository model iBif452: Alternate Carbon Metabolism
Organism: an organism that the file does not name
1 reaction and 1 gene.

reaction | equation | compartment | EC | gene rule | PMID
ALCD19: alcohol dehydrogenase (glycerol) | H+ + NADH_C21H29N7O14P2 + D-Glyceraldehyde_C3H6O3 <=> NAD+_C21H27N7O14P2 + Glycerol_C3H8O3 | cytosol | 1.1.1.1 | BIFADO_00569 | -